Virtual Cell model, repository smgroves/VCell_Analysis: 006_13_26 CPC_metacentric_transition_tensed_MCF10A_chr19_PMP1

cloned from '006_13_26 CPC_metacentric_relaxed_MCF10A_chr19_PMP1_fortransition' owned by user aca9pw
cloned from '01_06_26 CPC_metacentric_relaxed_MCF10A_chr19_PMP1_CPCactive_newKcat' owned by user smgroves
cloned from '01_03_26 CPC_metacentric_relaxed_MCF10A_chr19_PMP1_CPCactive' owned by user aca9pw
cloned from '06_21_25 CPC_metacentric_relaxed_model' owned by user 234.rosee
cloned from '02_24_25 CPC_metacentric_relaxed_model' owned by user aca9pw
cloned from '10_16_23_CPC_relaxed_RefModel_128x64' owned by user smgroves
cloned from '08_21_23_CPC_relaxed_RefModel_Mps1_phos_Plk1a transactiv' owned by user aca9pw
cloned from 'sam_07_31_23_CPC_model_relaxed_IX_hdiffusion_LineGeometry_.01um' owned by user sampresman
cloned from '07_31_23_CPC_model_relaxed_IX_hdiffusion_LineGeometry_.02um_dslow' owned by user aca9pw
cloned from 'sam_07_17_23_CPC_model_relaxed_IX_hdiffusion_LineGeometry_.02um' owned by user sampresman
cloned from '06_14_23_CPC_model_relaxed_IX_kpps' owned by user aca9pw


Species
- HASPINi: initial vcField('_006_13_26_PMP1_relaxed', 'HASPINi', t_transition, 'Volume')
- HASPINa: initial vcField('_006_13_26_PMP1_relaxed', 'HASPINa', t_transition, 'Volume')
- PLK1a: initial vcField('_006_13_26_PMP1_relaxed', 'PLK1a', t_transition, 'Volume')
- H3: initial vcField('_006_13_26_PMP1_relaxed', 'H3', t_transition, 'Volume')
- pH3: initial vcField('_006_13_26_PMP1_relaxed', 'pH3', t_transition, 'Volume')
- pKNL1: initial vcField('_006_13_26_PMP1_relaxed', 'pKNL1', t_transition, 'Volume')
- BUB1a: initial vcField('_006_13_26_PMP1_relaxed', 'BUB1a', t_transition, 'Volume')
- H2A: initial vcField('_006_13_26_PMP1_relaxed', 'H2A', t_transition, 'Volume')
- pH2A: initial vcField('_006_13_26_PMP1_relaxed', 'pH2A', t_transition, 'Volume')
- SGO1: initial vcField('_006_13_26_PMP1_relaxed', 'SGO1', t_transition, 'Volume')
- pH2A_SGO1: initial vcField('_006_13_26_PMP1_relaxed', 'pH2A_SGO1', t_transition, 'Volume')
- CPCi: initial vcField('_006_13_26_PMP1_relaxed', 'CPCi', t_transition, 'Volume')
- pH3_CPCi: initial vcField('_006_13_26_PMP1_relaxed', 'pH3_CPCi', t_transition, 'Volume')
- pH2A_SGO1_CPCi: initial vcField('_006_13_26_PMP1_relaxed', 'pH2A_SGO1_CPCi', t_transition, 'Volume')
- CPCa: initial vcField('_006_13_26_PMP1_relaxed', 'CPCa', t_transition, 'Volume')
- pH3_CPCa: initial vcField('_006_13_26_PMP1_relaxed', 'pH3_CPCa', t_transition, 'Volume')
- pH2A_SGO1_CPCa: initial vcField('_006_13_26_PMP1_relaxed', 'pH2A_SGO1_CPCa', t_transition, 'Volume')
- PLK1i: initial vcField('_006_13_26_PMP1_relaxed', 'PLK1i', t_transition, 'Volume')
- TTKi: initial vcField('_006_13_26_PMP1_relaxed', 'TTKi', t_transition, 'Volume')
- pTTKi: initial vcField('_006_13_26_PMP1_relaxed', 'pTTKi', t_transition, 'Volume')
- TTKa: initial vcField('_006_13_26_PMP1_relaxed', 'TTKa', t_transition, 'Volume')
- pTTKa: initial vcField('_006_13_26_PMP1_relaxed', 'pTTKa', t_transition, 'Volume')
- NDC80: initial vcField('_006_13_26_PMP1_relaxed', 'NDC80', t_transition, 'Volume')
- pNDC80: initial vcField('_006_13_26_PMP1_relaxed', 'pNDC80', t_transition, 'Volume')
- NDC80_TTKi: initial vcField('_006_13_26_PMP1_relaxed', 'NDC80_TTKi', t_transition, 'Volume')
- NDC80_pTTKi: initial vcField('_006_13_26_PMP1_relaxed', 'NDC80_pTTKi', t_transition, 'Volume')
- pNDC80_TTKi: initial vcField('_006_13_26_PMP1_relaxed', 'pNDC80_TTKi', t_transition, 'Volume')
- pNDC80_pTTKi: initial vcField('_006_13_26_PMP1_relaxed', 'pNDC80_pTTKi', t_transition, 'Volume')
- NDC80_TTKa: initial vcField('_006_13_26_PMP1_relaxed', 'NDC80_TTKa', t_transition, 'Volume')
- NDC80_pTTKa: initial vcField('_006_13_26_PMP1_relaxed', 'NDC80_pTTKa', t_transition, 'Volume')
- pNDC80_TTKa: initial vcField('_006_13_26_PMP1_relaxed', 'pNDC80_TTKa', t_transition, 'Volume')
- pNDC80_pTTKa: initial vcField('_006_13_26_PMP1_relaxed', 'pNDC80_pTTKa', t_transition, 'Volume')
- KNL1: initial vcField('_006_13_26_PMP1_relaxed', 'KNL1', t_transition, 'Volume')
- SGO1_CPCi: initial vcField('_006_13_26_PMP1_relaxed', 'SGO1_CPCi', t_transition, 'Volume')
- SGO1_CPCa: initial vcField('_006_13_26_PMP1_relaxed', 'SGO1_CPCa', t_transition, 'Volume')
- H3_CPCi: initial vcField('_006_13_26_PMP1_relaxed', 'H3_CPCi', t_transition, 'Volume')
- H3_CPCa: initial vcField('_006_13_26_PMP1_relaxed', 'H3_CPCa', t_transition, 'Volume')
- I: initial vcField('_006_13_26_PMP1_relaxed', 'I', t_transition, 'Volume')
- H3S10rep: initial vcField('_006_13_26_PMP1_relaxed', 'H3S10rep', t_transition, 'Volume')
- pH3S10rep: initial vcField('_006_13_26_PMP1_relaxed', 'pH3S10rep', t_transition, 'Volume')
- pKNL1_bub1a: initial vcField('_006_13_26_PMP1_relaxed', 'pKNL1_bub1a', t_transition, 'Volume')
- BUB1a_pknl1: initial vcField('_006_13_26_PMP1_relaxed', 'BUB1a_pknl1', t_transition, 'Volume')

Reactions
1. HASPIN_activation_PLK1a: HASPINi => HASPINa
   modifier: PLK1a
   rate = ((Vmax * HASPINi) / (Km + HASPINi))
   with Km = KmPLK1 uM, Vmax = (kcatPLK1 * PLK1a) uM.s-1
   in chr
2. HASPIN_deactivation: HASPINa => HASPINi
   rate = ((Kf * HASPINa) - (Kr * HASPINi))
   with Kf = (kpp * vcell_upscaling) s-1, Kr = 0 s-1
   in chr
3. H3_phos_HASPINa: H3 <=> pH3
   modifier: HASPINa
   rate = ((Vmax * H3) / (Km + H3))
   with Km = KmH3 uM, Vmax = (kcat * HASPINa) uM.s-1, kcat = (kcatH3 * vcell_upscaling) s-1, KmH3 = 2.391 uM
   in chr
4. pH3_dephos: pH3 => H3
   rate = ((Kf * pH3) - (Kr * H3))
   with Kf = (kpp * vcell_upscaling) s-1, Kr = 0 s-1
   in chr
5. pKNL1_BUB1a_binding: pKNL1 + BUB1a => pKNL1_bub1a + BUB1a_pknl1
   rate = (((Kf * pKNL1) * BUB1a) - ((Kr * pKNL1_bub1a) * BUB1a_pknl1))
   with Kf = kbind s-1.uM-1, Kr = 0 s-1.uM-1
   in chr
6. H2A_phos_BUB1a: H2A <=> pH2A
   modifiers: I, BUB1a
   rate = ((Vmax * H2A) / (Km_app + H2A))
   with Km_app = (KmH2AH3 * (1.0 + (I / KiacH2A))) uM, Vmax = (kcatH2AH3 * BUB1a) uM.s-1
   in chr
7. pH2A_dephos: pH2A => H2A
   rate = ((Kf * pH2A) - (Kr * H2A))
   with Kf = (kpp * vcell_upscaling) s-1, Kr = 0 s-1
   in chr
8. BUB1a:pknl1_unbinding: BUB1a_pknl1 => BUB1a
   rate = ((Kf * BUB1a_pknl1) - (Kr * BUB1a))
   with Kf = ((kbind * Kd) * vcell_upscaling) s-1, Kr = 0 s-1, Kd = 0.2 uM
   in chr
9. pH2A_SGO1_binding: pH2A + SGO1 <=> pH2A_SGO1
   rate = (((Kf * pH2A) * SGO1) - (Kr * pH2A_SGO1))
   with Kf = kbind s-1.uM-1, Kr = ((Kf * KdpH2ASgo1) * vcell_upscaling) s-1
   in chr
10. pH3_CPCi_binding: CPCi + pH3 <=> pH3_CPCi
   rate = (((Kf * CPCi) * pH3) - (Kr * pH3_CPCi))
   with Kf = kbind s-1.uM-1, Kr = ((Kf * KdpH3) * vcell_upscaling) s-1
   in chr
11. pH2A:SGO1_CPCi_binding: CPCi + pH2A_SGO1 <=> pH2A_SGO1_CPCi
   rate = (((Kf * CPCi) * pH2A_SGO1) - (Kr * pH2A_SGO1_CPCi))
   with Kf = kbind s-1.uM-1, Kr = ((Kf * KdSgo1) * vcell_upscaling) s-1
   in chr
12. CPC_cis_activation: CPCi <=> CPCa
   rate = ((Kf * CPCi) - (Kr * CPCa))
   with Kf = kcisCPC s-1, Kr = kppCPC s-1
   in chr
13. pH3:CPC_cis_activation: pH3_CPCi <=> pH3_CPCa
   rate = ((Kf * pH3_CPCi) - (Kr * pH3_CPCa))
   with Kf = (kcisCPC * vcell_upscaling) s-1, Kr = (kppCPC * vcell_upscaling) s-1
   in chr
14. pH2A:SGO1:CPC_cis_activation: pH2A_SGO1_CPCi <=> pH2A_SGO1_CPCa
   rate = ((Kf * pH2A_SGO1_CPCi) - (Kr * pH2A_SGO1_CPCa))
   with Kf = (kcisCPC * vcell_upscaling) s-1, Kr = (kppCPC * vcell_upscaling) s-1
   in chr
15. CPC_trans_activation_panCPCa: CPCi <=> CPCa
   modifiers: H3_CPCa, pH3_CPCa, SGO1_CPCa, pH2A_SGO1_CPCa
   rate = ((Vmax * CPCi) / (Km + CPCi))
   with Km = (KmCPC * vcell_upscaling) uM, Vmax = (kcatCPC * (CPCa + (H3_CPCa * vcell_upscaling) + (pH3_CPCa * vcell_upscaling) + SGO1_CPCa + (pH2A_SGO1_CPCa * vcell_upscaling))) uM.s-1
   in chr
16. pH3:CPC_trans_activation_panCPCa: pH3_CPCi <=> pH3_CPCa
   modifiers: CPCa, H3_CPCa, SGO1_CPCa, pH2A_SGO1_CPCa
   rate = ((Vmax * pH3_CPCi) / (Km + pH3_CPCi))
   with Km = KmCPC uM, Vmax = (kcatCPC * (CPCa + (H3_CPCa * vcell_upscaling) + (pH3_CPCa * vcell_upscaling) + SGO1_CPCa + (pH2A_SGO1_CPCa * vcell_upscaling))) uM.s-1
   in chr
17. pH2A:SGO1:CPC_trans_activation_panCPCa: pH2A_SGO1_CPCi <=> pH2A_SGO1_CPCa
   modifiers: CPCa, H3_CPCa, pH3_CPCa, SGO1_CPCa
   rate = ((Vmax * pH2A_SGO1_CPCi) / (Km + pH2A_SGO1_CPCi))
   with Km = KmCPC uM, Vmax = (kcatCPC * (CPCa + (H3_CPCa * vcell_upscaling) + (pH3_CPCa * vcell_upscaling) + SGO1_CPCa + (pH2A_SGO1_CPCa * vcell_upscaling))) uM.s-1
   in chr
18. pH3_CPCa_binding: CPCa + pH3 <=> pH3_CPCa
   rate = (((Kf * CPCa) * pH3) - (Kr * pH3_CPCa))
   with Kf = kbind s-1.uM-1, Kr = ((Kf * KdpH3) * vcell_upscaling) s-1
   in chr
19. pH2A:SGO1_CPCa_binding: pH2A_SGO1 + CPCa <=> pH2A_SGO1_CPCa
   rate = (((Kf * pH2A_SGO1) * CPCa) - (Kr * pH2A_SGO1_CPCa))
   with Kf = kbind s-1.uM-1, Kr = ((Kf * KdSgo1) * vcell_upscaling) s-1
   in chr
20. PLK1_activation_panCPCa: PLK1i <=> PLK1a
   modifiers: CPCa, H3_CPCa, pH3_CPCa, SGO1_CPCa, pH2A_SGO1_CPCa
   rate = ((Vmax * PLK1i) / (Km + PLK1i))
   with Km = (KmCPCsub * vcell_upscaling) uM, Vmax = (kcatCPCsub * (CPCa + (H3_CPCa * vcell_upscaling) + (pH3_CPCa * vcell_upscaling) + SGO1_CPCa + (pH2A_SGO1_CPCa * vcell_upscaling))) uM.s-1
   in chr
21. PLK1_deactivation: PLK1a => PLK1i
   rate = ((Kf * PLK1a) - (Kr * PLK1i))
   with Kf = kpp s-1, Kr = 0 s-1
   in chr
22. TTKi_phos_panCPCa: TTKi <=> pTTKi
   modifiers: CPCa, H3_CPCa, pH3_CPCa, SGO1_CPCa, pH2A_SGO1_CPCa
   rate = ((Vmax * TTKi) / (Km + TTKi))
   with Km = (KmCPCsub * vcell_upscaling) uM, Vmax = (kcatCPCsub * (CPCa + (H3_CPCa * vcell_upscaling) + (pH3_CPCa * vcell_upscaling) + SGO1_CPCa + (pH2A_SGO1_CPCa * vcell_upscaling))) uM.s-1
   in chr
23. pTTKi_dephos: pTTKi => TTKi
   rate = ((Kf * pTTKi) - (Kr * TTKi))
   with Kf = kpp s-1, Kr = 0 s-1
   in chr
24. TTKa_phos_panCPCa: TTKa <=> pTTKa
   modifiers: CPCa, H3_CPCa, pH3_CPCa, SGO1_CPCa, pH2A_SGO1_CPCa
   rate = ((Vmax * TTKa) / (Km + TTKa))
   with Km = (KmCPCsub * vcell_upscaling) uM, Vmax = (kcatCPCsub * (CPCa + (H3_CPCa * vcell_upscaling) + (pH3_CPCa * vcell_upscaling) + SGO1_CPCa + (pH2A_SGO1_CPCa * vcell_upscaling))) uM.s-1
   in chr
25. pTTKa_dephos: pTTKa => TTKa
   rate = ((Kf * pTTKa) - (Kr * TTKa))
   with Kf = kpp s-1, Kr = 0 s-1
   in chr
26. NDC80_phos_panCPCa: NDC80 <=> pNDC80
   modifiers: CPCa, H3_CPCa, pH3_CPCa, SGO1_CPCa, pH2A_SGO1_CPCa
   rate = ((Vmax * NDC80) / (Km + NDC80))
   with Km = KmCPCsub uM, Vmax = (kcatCPCsub * (CPCa + (H3_CPCa * vcell_upscaling) + (pH3_CPCa * vcell_upscaling) + SGO1_CPCa + (pH2A_SGO1_CPCa * vcell_upscaling))) uM.s-1
   in chr
27. pNDC80_dephos: pNDC80 => NDC80
   rate = ((Kf * pNDC80) - (Kr * NDC80))
   with Kf = (kppKT * vcell_upscaling) s-1, Kr = 0 s-1
   in chr
28. NDC80_TTKi_binding: NDC80 + TTKi <=> NDC80_TTKi
   rate = (((Kf * NDC80) * TTKi) - (Kr * NDC80_TTKi))
   with Kf = kbind s-1.uM-1, Kr = ((Kf * KdNDC80TTK) * vcell_upscaling) s-1
   in chr
29. NDC80_pTTKi_binding: NDC80 + pTTKi <=> NDC80_pTTKi
   rate = (((Kf * NDC80) * pTTKi) - (Kr * NDC80_pTTKi))
   with Kf = kbind s-1.uM-1, Kr = ((Kf * KdNDC80pTTK) * vcell_upscaling) s-1
   in chr
30. pNDC80_TTKi_binding: pNDC80 + TTKi <=> pNDC80_TTKi
   rate = (((Kf * pNDC80) * TTKi) - (Kr * pNDC80_TTKi))
   with Kf = kbind s-1.uM-1, Kr = ((Kf * KdNDC80TTK * phiNdc80) * vcell_upscaling) s-1
   in chr
31. pNDC80_pTTKi_binding: pNDC80 + pTTKi <=> pNDC80_pTTKi
   rate = (((Kf * pNDC80) * pTTKi) - (Kr * pNDC80_pTTKi))
   with Kf = kbind s-1.uM-1, Kr = ((Kf * KdNDC80pTTK * phiNdc80) * vcell_upscaling) s-1
   in chr
32. NDC80_TTKa_binding: NDC80 + TTKa <=> NDC80_TTKa
   rate = (((Kf * NDC80) * TTKa) - (Kr * NDC80_TTKa))
   with Kf = kbind s-1.uM-1, Kr = ((Kf * KdNDC80TTK) * vcell_upscaling) s-1
   in chr
33. NDC80_pTTKa_binding: NDC80 + pTTKa <=> NDC80_pTTKa
   rate = (((Kf * NDC80) * pTTKa) - (Kr * NDC80_pTTKa))
   with Kf = kbind s-1.uM-1, Kr = ((Kf * KdNDC80pTTK) * vcell_upscaling) s-1
   in chr
34. pNDC80_TTKa_binding: pNDC80 + TTKa <=> pNDC80_TTKa
   rate = (((Kf * pNDC80) * TTKa) - (Kr * pNDC80_TTKa))
   with Kf = kbind s-1.uM-1, Kr = ((Kf * KdNDC80TTK * phiNdc80) * vcell_upscaling) s-1
   in chr
35. pNDC80_pTTKa_binding: pNDC80 + pTTKa <=> pNDC80_pTTKa
   rate = (((Kf * pNDC80) * pTTKa) - (Kr * pNDC80_pTTKa))
   with Kf = kbind s-1.uM-1, Kr = ((Kf * KdNDC80pTTK * phiNdc80) * vcell_upscaling) s-1
   in chr
36. NDC80:TTK_cis_activation: NDC80_TTKi <=> NDC80_TTKa
   rate = ((Kf * NDC80_TTKi) - (Kr * NDC80_TTKa))
   with Kf = (kcisTTK * vcell_upscaling) s-1, Kr = (kppKT * vcell_upscaling) s-1
   in chr
37. pNDC80:TTK_cis_activation: pNDC80_TTKi <=> pNDC80_TTKa
   rate = ((Kf * pNDC80_TTKi) - (Kr * pNDC80_TTKa))
   with Kf = (kcisTTK * vcell_upscaling) s-1, Kr = (kppKT * vcell_upscaling) s-1
   in chr
38. NDC80:pTTK_cis_activation: pNDC80_pTTKi <=> pNDC80_pTTKa
   rate = ((Kf * pNDC80_pTTKi) - (Kr * pNDC80_pTTKa))
   with Kf = (kcisTTK * vcell_upscaling) s-1, Kr = (kppKT * vcell_upscaling) s-1
   in chr
39. pNDC80:pTTK_cis_activation: pNDC80_pTTKi <=> pNDC80_pTTKa
   rate = ((Kf * pNDC80_pTTKi) - (Kr * pNDC80_pTTKa))
   with Kf = (kcisTTK * vcell_upscaling) s-1, Kr = (kppKT * vcell_upscaling) s-1
   in chr
40. NDC80:TTK_trans_activation: NDC80_TTKi <=> NDC80_TTKa
   modifiers: TTKa, pTTKa, NDC80_pTTKa, pNDC80_TTKa, pNDC80_pTTKa
   rate = ((Vmax * NDC80_TTKi) / (Km + NDC80_TTKi))
   with Km = KmTTK uM, Vmax = (kcatTTK * (TTKa + pTTKa + (NDC80_TTKa * vcell_upscaling) + (NDC80_pTTKa * vcell_upscaling) + (pNDC80_TTKa * vcell_upscaling) + (pNDC80_pTTKa * vcell_upscaling))) uM.s-1
   in chr
41. pNDC80:TTK_trans_activation: pNDC80_TTKi <=> pNDC80_TTKa
   modifiers: TTKa, pTTKa, NDC80_TTKa, NDC80_pTTKa, pNDC80_pTTKa
   rate = ((Vmax * pNDC80_TTKi) / (Km + pNDC80_TTKi))
   with Km = KmTTK uM, Vmax = (kcatTTK * (TTKa + pTTKa + (NDC80_TTKa * vcell_upscaling) + (NDC80_pTTKa * vcell_upscaling) + (pNDC80_TTKa * vcell_upscaling) + (pNDC80_pTTKa * vcell_upscaling))) uM.s-1
   in chr
42. NDC80:pTTK_trans_activation: NDC80_pTTKi <=> NDC80_pTTKa
   modifiers: TTKa, pTTKa, NDC80_TTKa, pNDC80_TTKa, pNDC80_pTTKa
   rate = ((Vmax * NDC80_pTTKi) / (Km + NDC80_pTTKi))
   with Km = KmTTK uM, Vmax = (kcatTTK * (TTKa + pTTKa + (NDC80_TTKa * vcell_upscaling) + (NDC80_pTTKa * vcell_upscaling) + (pNDC80_TTKa * vcell_upscaling) + (pNDC80_pTTKa * vcell_upscaling))) uM.s-1
   in chr
43. pNDC80:pTTK_trans_activation: pNDC80_pTTKi <=> pNDC80_pTTKa
   modifiers: TTKa, pTTKa, NDC80_TTKa, NDC80_pTTKa, pNDC80_TTKa
   rate = ((Vmax * pNDC80_pTTKi) / (Km + pNDC80_pTTKi))
   with Km = KmTTK uM, Vmax = (kcatTTK * (TTKa + pTTKa + (NDC80_TTKa * vcell_upscaling) + (NDC80_pTTKa * vcell_upscaling) + (pNDC80_TTKa * vcell_upscaling) + (pNDC80_pTTKa * vcell_upscaling))) uM.s-1
   in chr
44. KNL1_phos_panTTK: KNL1 <=> pKNL1
   modifiers: TTKa, pTTKa, NDC80_TTKa, NDC80_pTTKa, pNDC80_TTKa, pNDC80_pTTKa
   rate = ((Vmax * KNL1) / (Km + KNL1))
   with Km = kmTTKsub uM, Vmax = (kcatTTKsub * (TTKa + pTTKa + (NDC80_TTKa * vcell_upscaling) + (NDC80_pTTKa * vcell_upscaling) + (pNDC80_TTKa * vcell_upscaling) + (pNDC80_pTTKa * vcell_upscaling))) uM.s-1
   in chr
45. pKNL1_dephos: pKNL1 => KNL1
   rate = ((Kf * pKNL1) - (Kr * KNL1))
   with Kf = (kppKT * vcell_upscaling) s-1, Kr = 0 s-1
   in chr
46. TTK_cis_activation: TTKi <=> TTKa
   rate = ((Kf * TTKi) - (Kr * TTKa))
   with Kf = kcisTTK s-1, Kr = kpp s-1
   in chr
47. pTTK_cis_activation: pTTKi <=> pTTKa
   rate = ((Kf * pTTKi) - (Kr * pTTKa))
   with Kf = kcisTTK s-1, Kr = kpp s-1
   in chr
48. TTKi_phos_PLK1a: TTKi <=> pTTKi
   modifier: PLK1a
   rate = ((Vmax * TTKi) / (Km + TTKi))
   with Km = (KmPLK1 * vcell_upscaling) uM, Vmax = (kcatPLK1 * PLK1a) uM.s-1
   in chr
49. TTKa_phos_PLK1a: TTKa <=> pTTKa
   modifier: PLK1a
   rate = ((Vmax * TTKa) / (Km + TTKa))
   with Km = (KmPLK1 * vcell_upscaling) uM, Vmax = (kcatPLK1 * PLK1a) uM.s-1
   in chr
50. TTK_trans_activation: TTKi <=> TTKa
   modifiers: pTTKa, NDC80_TTKa, NDC80_pTTKa, pNDC80_TTKa, pNDC80_pTTKa
   rate = ((Vmax * TTKi) / (Km + TTKi))
   with Km = (KmTTK * vcell_upscaling) uM, Vmax = (kcatTTK * (TTKa + pTTKa + (NDC80_TTKa * vcell_upscaling) + (NDC80_pTTKa * vcell_upscaling) + (pNDC80_TTKa * vcell_upscaling) + (pNDC80_pTTKa * vcell_upscaling))) uM.s-1
   in chr
51. pTTK_trans_activation: pTTKi <=> pTTKa
   modifiers: TTKa, NDC80_TTKa, NDC80_pTTKa, pNDC80_TTKa, pNDC80_pTTKa
   rate = ((Vmax * pTTKi) / (Km + pTTKi))
   with Km = (KmTTK * vcell_upscaling) uM, Vmax = (kcatTTK * (TTKa + pTTKa + (NDC80_TTKa * vcell_upscaling) + (NDC80_pTTKa * vcell_upscaling) + (pNDC80_TTKa * vcell_upscaling) + (pNDC80_pTTKa * vcell_upscaling))) uM.s-1
   in chr
52. KNL1_phos_PLK1a: KNL1 <=> pKNL1
   modifier: PLK1a
   rate = ((Vmax * KNL1) / (Km + KNL1))
   with Km = Kmplk1 uM, Vmax = (kcatplk1 * PLK1a) uM.s-1
   in chr
53. HASPIN_activation_panCPCa: HASPINi <=> HASPINa
   modifiers: CPCa, H3_CPCa, pH3_CPCa, SGO1_CPCa, pH2A_SGO1_CPCa
   rate = ((Vmax * HASPINi) / (Km + HASPINi))
   with Km = KmCPCsub uM, Vmax = (kcatCPCsub * (CPCa + (H3_CPCa * vcell_upscaling) + (pH3_CPCa * vcell_upscaling) + SGO1_CPCa + (pH2A_SGO1_CPCa * vcell_upscaling))) uM.s-1
   in chr
54. SGO1_CPCi_binding: SGO1 + CPCi <=> SGO1_CPCi
   rate = (((Kf * SGO1) * CPCi) - (Kr * SGO1_CPCi))
   with Kf = (kbind * vcell_downscaling) s-1.uM-1, Kr = (Kf * KdSgo1) s-1
   in chr
55. SGO1:CPCi_pH2A_binding: SGO1_CPCi + pH2A <=> pH2A_SGO1_CPCi
   rate = (((Kf * SGO1_CPCi) * pH2A) - (Kr * pH2A_SGO1_CPCi))
   with Kf = kbind s-1.uM-1, Kr = ((Kf * KdpH2ASgo1) * vcell_upscaling) s-1
   in chr
56. SGO1_CPCa_binding: SGO1 + CPCa <=> SGO1_CPCa
   rate = (((Kf * SGO1) * CPCa) - (Kr * SGO1_CPCa))
   with Kf = (kbind * vcell_downscaling) s-1.uM-1, Kr = (Kf * KdSgo1) s-1
   in chr
57. SGO1:CPCa_pH2A_binding: SGO1_CPCa + pH2A <=> pH2A_SGO1_CPCa
   rate = (((Kf * SGO1_CPCa) * pH2A) - (Kr * pH2A_SGO1_CPCa))
   with Kf = kbind s-1.uM-1, Kr = ((Kf * KdpH2ASgo1) * vcell_upscaling) s-1
   in chr
58. SGO1:CPC_cis_activation: SGO1_CPCi <=> SGO1_CPCa
   rate = ((Kf * SGO1_CPCi) - (Kr * SGO1_CPCa))
   with Kf = kcisCPC s-1, Kr = kppCPC s-1
   in chr
59. SGO1:CPC_trans_activation_panCPCa: SGO1_CPCi <=> SGO1_CPCa
   modifiers: CPCa, H3_CPCa, pH3_CPCa, pH2A_SGO1_CPCa
   rate = ((Vmax * SGO1_CPCi) / (Km + SGO1_CPCi))
   with Km = (KmCPC * vcell_upscaling) uM, Vmax = (kcatCPC * (CPCa + (H3_CPCa * vcell_upscaling) + (pH3_CPCa * vcell_upscaling) + SGO1_CPCa + (pH2A_SGO1_CPCa * vcell_upscaling))) uM.s-1
   in chr
60. H3_CPCi_binding: H3 + CPCi <=> H3_CPCi
   rate = (((Kf * H3) * CPCi) - (Kr * H3_CPCi))
   with Kf = kbind s-1.uM-1, Kr = ((Kf * KdH3) * vcell_upscaling) s-1
   in chr
61. H3:CPC_cis_activation: H3_CPCi <=> H3_CPCa
   rate = ((Kf * H3_CPCi) - (Kr * H3_CPCa))
   with Kf = (kcisCPC * vcell_upscaling) s-1, Kr = (kppCPC * vcell_upscaling) s-1
   in chr
62. H3:CPC_trans_activation_panCPCa: H3_CPCi <=> H3_CPCa
   modifiers: CPCa, pH3_CPCa, SGO1_CPCa, pH2A_SGO1_CPCa
   rate = ((Vmax * H3_CPCi) / (Km + H3_CPCi))
   with Km = KmCPC uM, Vmax = (kcatCPC * (CPCa + (H3_CPCa * vcell_upscaling) + (pH3_CPCa * vcell_upscaling) + SGO1_CPCa + (pH2A_SGO1_CPCa * vcell_upscaling))) uM.s-1
   in chr
63. H3_CPCa_binding: H3 + CPCa <=> H3_CPCa
   rate = (((Kf * H3) * CPCa) - (Kr * H3_CPCa))
   with Kf = kbind s-1.uM-1, Kr = ((Kf * KdH3) * vcell_upscaling) s-1
   in chr
64. NDC80:TTKi_phos_panCPCa: NDC80_TTKi <=> pNDC80_TTKi
   modifiers: CPCa, H3_CPCa, pH3_CPCa, SGO1_CPCa, pH2A_SGO1_CPCa
   rate = ((Vmax * NDC80_TTKi) / (Km + NDC80_TTKi))
   with Km = KmCPCsub uM, Vmax = (kcatCPCsub * (CPCa + (H3_CPCa * vcell_upscaling) + (pH3_CPCa * vcell_upscaling) + SGO1_CPCa + (pH2A_SGO1_CPCa * vcell_upscaling))) uM.s-1
   in chr
65. NDC80:pTTKi_phos_panCPCa: NDC80_pTTKi <=> pNDC80_pTTKi
   modifiers: CPCa, H3_CPCa, pH3_CPCa, SGO1_CPCa, pH2A_SGO1_CPCa
   rate = ((Vmax * NDC80_pTTKi) / (Km + NDC80_pTTKi))
   with Km = KmCPCsub uM, Vmax = (kcatCPCsub * (CPCa + (H3_CPCa * vcell_upscaling) + (pH3_CPCa * vcell_upscaling) + SGO1_CPCa + (pH2A_SGO1_CPCa * vcell_upscaling))) uM.s-1
   in chr
66. NDC80:pTTKa_phos_panCPCa: NDC80_pTTKa <=> pNDC80_pTTKa
   modifiers: CPCa, H3_CPCa, pH3_CPCa, SGO1_CPCa, pH2A_SGO1_CPCa
   rate = ((Vmax * NDC80_pTTKa) / (Km + NDC80_pTTKa))
   with Km = KmCPCsub uM, Vmax = (kcatCPCsub * (CPCa + (H3_CPCa * vcell_upscaling) + (pH3_CPCa * vcell_upscaling) + SGO1_CPCa + (pH2A_SGO1_CPCa * vcell_upscaling))) uM.s-1
   in chr
67. pNDC80:TTKi_dephos: pNDC80_TTKi => NDC80_TTKi
   rate = ((Kf * pNDC80_TTKi) - (Kr * NDC80_TTKi))
   with Kf = (kppKT * vcell_upscaling) s-1, Kr = 0 s-1
   in chr
68. NDC80:TTKi_phosalt_panCPCa: NDC80_TTKi <=> NDC80_pTTKi
   modifiers: CPCa, H3_CPCa, pH3_CPCa, SGO1_CPCa, pH2A_SGO1_CPCa
   rate = ((Vmax * NDC80_TTKi) / (Km + NDC80_TTKi))
   with Km = KmCPCsub uM, Vmax = (kcatCPCsub * (CPCa + (H3_CPCa * vcell_upscaling) + (pH3_CPCa * vcell_upscaling) + SGO1_CPCa + (pH2A_SGO1_CPCa * vcell_upscaling))) uM.s-1
   in chr
69. NDC80:pTTKi_dephos: NDC80_pTTKi => NDC80_TTKi
   rate = ((Kf * NDC80_pTTKi) - (Kr * NDC80_TTKi))
   with Kf = (kppKT * vcell_upscaling) s-1, Kr = 0 s-1
   in chr
70. NDC80:TTKi_phos_PLK1a: NDC80_TTKi <=> NDC80_pTTKi
   modifier: PLK1a
   rate = ((Vmax * NDC80_TTKi) / (Km + NDC80_TTKi))
   with Km = KmPLK1 uM, Vmax = (kcatPLK1 * PLK1a) uM.s-1
   in chr
71. pNDC80:pTTKi_dephos: pNDC80_pTTKi => NDC80_pTTKi
   rate = ((Kf * pNDC80_pTTKi) - (Kr * NDC80_pTTKi))
   with Kf = (kppKT * vcell_upscaling) s-1, Kr = 0 s-1
   in chr
72. pNDC80:pTTKi_dephosalt: pNDC80_pTTKi => pNDC80_TTKi
   rate = ((Kf * pNDC80_pTTKi) - (Kr * pNDC80_TTKi))
   with Kf = (kppKT * vcell_upscaling) s-1, Kr = 0 s-1
   in chr
73. pNDC80:TTKa_dephos: pNDC80_TTKa => NDC80_TTKa
   rate = ((Kf * pNDC80_TTKa) - (Kr * NDC80_TTKa))
   with Kf = (kppKT * vcell_upscaling) s-1, Kr = 0 s-1
   in chr
74. NDC80:TTKa_phosalt_panCPCa: NDC80_TTKa <=> NDC80_pTTKa
   modifiers: CPCa, H3_CPCa, pH3_CPCa, SGO1_CPCa, pH2A_SGO1_CPCa
   rate = ((Vmax * NDC80_TTKa) / (Km + NDC80_TTKa))
   with Km = KmCPCsub uM, Vmax = (kcatCPCsub * (CPCa + (H3_CPCa * vcell_upscaling) + (pH3_CPCa * vcell_upscaling) + SGO1_CPCa + (pH2A_SGO1_CPCa * vcell_upscaling))) uM.s-1
   in chr
75. NDC80:pTTKa_dephos: NDC80_pTTKa => NDC80_TTKa
   rate = ((Kf * NDC80_pTTKa) - (Kr * NDC80_TTKa))
   with Kf = (kppKT * vcell_upscaling) s-1, Kr = 0 s-1
   in chr
76. NDC80:TTKa_phos_PLK1a: NDC80_TTKa <=> NDC80_pTTKa
   modifier: PLK1a
   rate = ((Vmax * NDC80_TTKa) / (Km + NDC80_TTKa))
   with Km = KmPLK1 uM, Vmax = (kcatPLK1 * PLK1a) uM.s-1
   in chr
77. pNDC80:pTTKa_dephos: pNDC80_pTTKa => NDC80_pTTKa
   rate = ((Kf * pNDC80_pTTKa) - (Kr * NDC80_pTTKa))
   with Kf = (kppKT * vcell_upscaling) s-1, Kr = 0 s-1
   in chr
78. pNDC80:pTTKa_dephosalt: pNDC80_pTTKa => pNDC80_TTKa
   rate = ((Kf * pNDC80_pTTKa) - (Kr * pNDC80_TTKa))
   with Kf = (kppKT * vcell_upscaling) s-1, Kr = 0 s-1
   in chr
79. pNDC80:TTKa_phos_panCPCa: pNDC80_TTKa <=> pNDC80_pTTKa
   modifiers: CPCa, H3_CPCa, pH3_CPCa, SGO1_CPCa, pH2A_SGO1_CPCa
   rate = ((Vmax * pNDC80_TTKa) / (Km + pNDC80_TTKa))
   with Km = KmCPCsub uM, Vmax = (kcatCPCsub * (CPCa + (H3_CPCa * vcell_upscaling) + (pH3_CPCa * vcell_upscaling) + SGO1_CPCa + (pH2A_SGO1_CPCa * vcell_upscaling))) uM.s-1
   in chr
80. pNDC80:TTKa_phos_PLK1a: pNDC80_TTKa <=> pNDC80_pTTKa
   modifier: PLK1a
   rate = ((Vmax * pNDC80_TTKa) / (Km + pNDC80_TTKa))
   with Km = KmPLK1 uM, Vmax = (kcatPLK1 * PLK1a) uM.s-1
   in chr
81. pNDC80:TTKi_phos_panCPCa: pNDC80_TTKi <=> pNDC80_pTTKi
   modifiers: CPCa, H3_CPCa, pH3_CPCa, SGO1_CPCa, pH2A_SGO1_CPCa
   rate = ((Vmax * pNDC80_TTKi) / (Km + pNDC80_TTKi))
   with Km = KmCPCsub uM, Vmax = (kcatCPCsub * (CPCa + (H3_CPCa * vcell_upscaling) + (pH3_CPCa * vcell_upscaling) + SGO1_CPCa + (pH2A_SGO1_CPCa * vcell_upscaling))) uM.s-1
   in chr
82. pNDC80:TTKi_phos_PLK1a: pNDC80_TTKi <=> pNDC80_pTTKi
   modifier: PLK1a
   rate = ((Vmax * pNDC80_TTKi) / (Km + pNDC80_TTKi))
   with Km = KmPLK1 uM, Vmax = (kcatPLK1 * PLK1a) uM.s-1
   in chr
83. NDC80:TTKa_phos_panCPCa: NDC80_TTKa => pNDC80_TTKa
   modifiers: CPCa, H3_CPCa, pH3_CPCa, SGO1_CPCa, pH2A_SGO1_CPCa
   rate = ((Vmax * NDC80_TTKa) / (Km + NDC80_TTKa))
   with Km = KmCPCsub uM, Vmax = (kcatCPCsub * (CPCa + (H3_CPCa * vcell_upscaling) + (pH3_CPCa * vcell_upscaling) + SGO1_CPCa + (pH2A_SGO1_CPCa * vcell_upscaling))) uM.s-1
   in chr
84. H3S10rep_phos_panCPCa: H3S10rep <=> pH3S10rep
   modifiers: CPCa, H3_CPCa, pH3_CPCa, SGO1_CPCa, pH2A_SGO1_CPCa
   rate = ((Vmax * H3S10rep) / (Km + H3S10rep))
   with Km = KmCPCsub uM, Vmax = (kcatCPCsub * (CPCa + (H3_CPCa * vcell_upscaling) + (pH3_CPCa * vcell_upscaling) + SGO1_CPCa + (pH2A_SGO1_CPCa * vcell_upscaling))) uM.s-1
   in chr
85. pH3S10rep_dephos: pH3S10rep => H3S10rep
   rate = ((Kf * pH3S10rep) - (Kr * H3S10rep))
   with Kf = (kpp * vcell_upscaling) s-1, Kr = 0 s-1
   in chr
86. pKNL1:bub1a_unbinding: pKNL1_bub1a => pKNL1
   rate = ((Kf * pKNL1_bub1a) - (Kr * pKNL1))
   with Kf = ((kbind * Kd) * vcell_upscaling) s-1, Kr = 0 s-1, Kd = 0.2 uM
   in chr
87. H2A_phos_BUB1a:pknl1: H2A <=> pH2A
   modifiers: I, BUB1a_pknl1
   rate = ((Vmax * H2A) / (Km_app + H2A))
   with Km_app = (KmH2AH3 * (1.0 + (I / KiacH2A))) uM, Vmax = ((kcatH2AH3 * BUB1a_pknl1) * vcell_upscaling) uM.s-1
   in chr

Parameters
kpp = (kpp_ref * (0.5 + ((SGO1 + pH2A_SGO1 + pH2A_SGO1_CPCi + pH2A_SGO1_CPCa + SGO1_CPCi + SGO1_CPCa) / (SGO1 + pH2A_SGO1 + pH2A_SGO1_CPCi + pH2A_SGO1_CPCa + SGO1_CPCi + SGO1_CPCa + SGO1_ic)))) s-1; HASPIN_ic = (((HASPIN_copiespc * chrN_scaling) / avogadrosnumber) * (mol2umol / (has_vol * cum2liter))) uM; Dimmob = 0 um2.s-1; Dcyt = 1 um2.s-1; PLK1_ic = (((PLK1_copiespc * chrN_scaling) / avogadrosnumber) * (mol2umol / (cyt_vol * cum2liter))) uM; PLK1a_frac = 0.1; kcatCPC = 0.0205 s-1; KmCPC = 82.41 uM; kin_y1 = ((chrH * 0.5) - (kinH * 0.5)) um; chrH = 3.4 um; chrW = 1.3 um; kinH = 0.3 um
kinW = 0.075 um; Histone_ic = (max_nucleosome * 2.0 * nucleosome_acces * condensation_state) uM; kin_y2 = ((chrH * 0.5) + (kinH * 0.5)) um; L_kin_x2 = (x_mid - (KK_disSim / 2.0)) um; x_mid = (chrW / 2.0) um; KK_disRef = 0.575 um; R_kin_x1 = (x_mid + (KK_disSim / 2.0)) um; L_kin_x1 = (x_mid - (KK_disSim / 2.0) - kinW) um; R_kin_x2 = (x_mid + (KK_disSim / 2.0) + kinW) um; Histone_densadj = (KK_disRef / KK_disSim); Dslow_histones = (Da * alpha * ((t + t_step) ^ (alpha - 1.0))) um2.s-1; hasW = 0.1 um
hasH = chrH um; KK_disSim = 1.15 um; kbind = 0.2 uM-1.s-1; kppKT = (kpp_ref * (0.5 + ((SGO1 + pH2A_SGO1 + pH2A_SGO1_CPCi + pH2A_SGO1_CPCa + SGO1_CPCi + SGO1_CPCa) / (SGO1 + pH2A_SGO1 + pH2A_SGO1_CPCi + pH2A_SGO1_CPCa + SGO1_CPCi + SGO1_CPCa + SGO1_ic)))) s-1; KNL1_ic = ((KNL1_copiespc / avogadrosnumber) * (mol2umol / (chr_number * kin_vol * cum2liter))) uM; SGO1_ic = (((SGO1_copiespc * chrN_scaling) / avogadrosnumber) * (mol2umol / (cyt_vol * cum2liter))) uM; KdpH3 = 0.09 uM; CPC_ic = (((CPC_copiespc * chrN_scaling) / avogadrosnumber) * (mol2umol / (cyt_vol * cum2liter))) uM; kcisCPC = 1.07e-07 s-1; PLK1i_frac = (1.0 - PLK1a_frac); TTK_ic = (((TTK_copiespc * chrN_scaling) / avogadrosnumber) * (mol2umol / (cyt_vol * cum2liter))) uM; NDC80_ic = ((NDC80_copiespc / avogadrosnumber) * (mol2umol / (chr_number * kin_vol * cum2liter))) uM
KdNDC80TTK = 8.7 uM; phiNdc80 = 0.1; KdNDC80pTTK = 0.21 uM; kcisTTK = 5e-05 s-1; kcatTTK = 1.5833 s-1; KmTTK = 54 uM; TTKa_frac = 0.1; TTKi_frac = (1.0 - TTKa_frac); KdSgo1 = 0.0528 uM; chr_number = 46; vcell_depth = 1 um; kcatPLK1 = 12 s-1
KmPLK1 = 79 uM; BUB1_ic = (((BUB1_copiespc * chrN_scaling) / avogadrosnumber) * (mol2umol / (cyt_vol * cum2liter))) uM; KdpH2ASgo1 = 0.1 uM; KdH3 = 0.38 uM; t_step = 10 s; alpha = 0.5; Da = (0.001 * vcell_upscaling) um2; KiacH2A = (((KmH2AH3 * kbind) - kcatH2AH3) / kbind) uM; kcatH2AH3 = 1.71 s-1; I_arms = 0.6; I_cent = 0.1; Havail_arms = (1.0 - I_arms)
Havail_cent = (1.0 - I_cent); chr_vol = (3.1416 * ((chrW / 4.0) ^ 2.0) * chrH) um3; voxelL = 0.5 um; avogadrosnumber = 6.02214e+23 mol-1; mol2umol = 1e+06; cum2liter = 1e-15; CPC_copiespc = 399013; NDC80_copiespc = 292919; kinL = voxelL um; kin_vol = (kinH * (kinW * 2.0) * kinL) um3; KNL1_copiespc = 146459; BUB1_copiespc = 325994
SGO1_copiespc = 476121; TTK_copiespc = 149153; HASPIN_copiespc = 105676; hasL = voxelL um; has_vol = (hasH * hasW * hasL) um3; PLK1_copiespc = 1.30507e+06; max_nucleosome = 400 uM; nucleosome_acces = 0.15; L_has_x3 = (x_mid - (hasW / 2.0)) um; R_has_x4 = (x_mid + (hasW / 2.0)) um; kcatH3 = 0.467 s-1; condensation_state = 1
chrN_scaling = 0.00966955; cyt_vol = ((chrW * voxelL * chrH) - chr_vol) um3; CPCi_frac = (1.0 - CPCa_frac); kcatCPCsub = 0.7 s-1; KmCPCsub = 22.12 uM; kppCPC = 0.00063 s-1; kcatTTKsub = 0.0342 s-1; kmTTKsub = 19.2 uM; CPCa_frac = 0.6; Dslow_kt = (Da_kt * alpha_kt * ((t + t_step) ^ (alpha_kt - 1.0))) um2.s-1; alpha_kt = 0.5; Da_kt = (0.001 * vcell_upscaling) um2
KmH2AH3 = 10.4 uM; kpp_ref = 0.01 s-1; prebound_frac = (CPC_ic / (KdSgo1 + CPC_ic)); kcatplk1 = 1.5 s-1; Kmplk1 = 76 uM; vcell_upscaling = 24; vcell_downscaling = (1.0 / vcell_upscaling); delT = (17.1 / vcell_upscaling); L_kin_x2_relaxed = (x_mid - (KK_disRef / 2.0)); R_kin_x1_relaxed = (x_mid + (KK_disRef / 2.0)); KT_distance_move = ((KK_disSim - KK_disRef) / 2.0); max_vel = (KT_distance_move / delT)
t_transition = 100; scale_y = 0.3; sigma_x = KT_distance_move; sigma_y = (kinH / 2.0); norm_x = exp(( - ((L_kin_x2_relaxed - x_mid) ^ 2.0) / (2.0 * (sigma_x ^ 2.0)))); y_mid = (chrH / 2.0); x_velocity = (((((x - x_mid) / delT) * exp(( - ((x - x_mid) ^ 2.0) / (2.0 * (sigma_x ^ 2.0)))) / norm_x * exp(( - ((y - y_mid) ^ 2.0) / (2.0 * (sigma_y ^ 2.0)))) * ((x >= L_kin_x2_relaxed) && (x <= R_kin_x1_relaxed))) + ( - max_vel * exp(( - ((y - y_mid) ^ 2.0) / (2.0 * (sigma_y ^ 2.0)))) * (x < L_kin_x2_relaxed)) + (max_vel * exp(( - ((y - y_mid) ^ 2.0) / (2.0 * (sigma_y ^ 2.0)))) * (x > R_kin_x1_relaxed))) * (t <= delT)); y_velocity = (( - (y - y_mid) / delT * scale_y * exp(( - ((y - y_mid) ^ 2.0) / (2.0 * (sigma_y ^ 2.0))))) * (t <= delT))